Pathway figure: Metabolic pathway genes and metabolites altered in patients with MacTel
Paper: Genetic Background of Macular Telangiectasia Type 2. Ajda Kunčič, et al. Int J Mol Sci. 2025 Jan;26(2). PMC11765629, F6
Automatic matches of the figure's words to Homo sapiens gene names (unchecked): CERS4, SPTLC1, DHFR, SPTLC2, GCKR, GCK, PHGDH, PSPH, MTR, GNMT, BHMT, MTHFR, CPS1, CBS

Caption: Summary of metabolic pathway genes and metabolites altered in patients with MacTel. Genes with variants most commonly reported in MacTel patients (bold, italic); elevated serum metabolites [29] (bold, ↑); reduced serum metabolites [29] (bold, ↓); dashed border: alternative pathway. Created in BioRender
